Sesame Oil
Gallus gallus, Comparative Toxicogenomics Database, MeSH D012715

Sesame Oil results in increased expression of mRNA:
- AAAS, AARS2, ABCE1, ABCF3, ACACA, ACADS, ACL, ACTR5, ADIPOR1, ADSS2, AFDN, AGA, AGPAT5, AGTR2, AHNAK2, AKAP9, AKR7A2, ALB, ALG9, ALKBH2, ALX1, AMZ1, ANKRD12, ANKRD28, ANTXRL, ANXA5, AP1G1, ARHGAP25, ARHGEF6, ARMC6, ARSB, ARSH, ASF1A, ATAD5, ATF6, ATG13, ATG16L1, ATP1B3, ATP5F1AW, ATRIP, ATRX, AVBD6, B4GALT2, BAG4, BAZ2B, BBOX1, BBX, BCAR3, BCLAF1, BID, BLK, BMERB1, BMP6, BOD1L1, BOK, BPI, BPTF, BRD7, BRD9, BTBD6, BUD31, C11ORF57, C14ORF159, C1QTNF5, C8ORF4, CACHD1, CACYBP, CAPZA1, CASP8AP2, CAST, CBLIF, CCDC174, CCDC25, CCDC58, CCDC88A, CCNI, CDC2L1, CDC42EP4, CDKN1B, CENPE, CENPF, CEP164, CEP57, CFAP20, CFAP97, CFC1, CGNL1, CHID1, CHRNA3, CHST6, CHURC1, CKB, CLN6, CLUH, CMTM4, CNKSR2, CNN2, COA7, COL16A1, COL5A1, COLEC12, CORO1C, CORO7, CPE, CPSF3L, CRBN, CREB3L2, CRLF2, CRTAC1, CRYM, CSNK1E, CTNNBL1, CTSB, CUL2, CXCR7, CYB5R2, CYC, CYP11A1, CYP19A1, CYP20A1, CYP2R1, DAAM2, DAG1, DAP3, DCAF5, DCBLD2, DCTN2, DDX1, DDX19B, DDX28, DDX54, DDX55, DDX59, DDX6, DEDD, DEF6, DENND1A, DENND5B, DEPTOR, DGKE, DGKH, DIAPH1, DIP2C, DIRC2, DLGAP4, DMAP1, DNAJA3, DNAJA4, DNAJC18, DNAJC2 (PMID 29191790)
- DONSON, DOT1L, DPCD, DPYSL4, DRG1, DTD1, DUS4L, DUSP12, DYNLT1, EEF2K, EIF1, EIF2A, EIF2B4, EIF3K, ELL, ELMO2, ELP1, EMC1, EME2, ENAH, EPDR1, EPHX1L, ETFRF1, EXOC4, F2R, FAF2, FBXO28, FDFT1, FDXACB1, FGA, FH, FILIP1, FNDC5, FPGS, FUNDC2, FURIN, G6PC3, GCC1, GEMIN6, GNG7, GNPDA2, GOLGA1, GOLGA4, GOLIM4, GORASP2, GOT2, GPATCH11, GPATCH4, GRB2, GREB1, GRHPR, GRIA2, GSK3B, GSL, GSTA3, GTPBP4, H2AZ2, HADHA, HECTD1, HEG1, HINT3, HM13, HMBS, HMCES, HMGN3, HOOK3, HOXB7, HSP70, HSPB2, HSPH1, HYI, IGFBP4, IK, IKBIP, INF2, ING4, INPP4A, INPP5B, INPP5J, INSR, INTS7, IPMK, IPO9, IQCE, ISLR, ISLR2, ITFG1, ITFG2, ITGA9, ITGB1BP3, IVD, JOSD1, KANK3, KAT5, KBTBD4, KCTD1, KCTD5, KDM1B, KIFC3, KLHL21, KLHL24, KLHL42, KNOP1, KPNA3, LAMA2, LAMP1, LARP6, LBH, LDHA, LHCGR, LLGL1, LMAN2, LMO4, LOXL1, LSP1, LTA4H, LTBP1, LUZP1, LY6E, LYG2, MAFB, MAGE, MAGI3, MAGT1, MAIP1, MAL2, MAPK6, MARS1, MAST4, MBL2, MBP, MCCC2L, MCMBP, MDK, MED18, MERTK, METTL9, MGAT5B, MGME1, MIEF2, MIEN1, MIF4GD, MIR1306, MIR202, MITF, MKNK1, MLF1, MMAA, MMRN2, MMUT (PMID 29191790)
- MND1, MOB3A, MRPL10, MRPL46, MRPL9, MSANTD2, MSANTD4, MSH4, MSH6, MSN, MTDH, MTF1, MTIF2, MTX3, MYDGF, NAAA, NASP, NAV3, NDUFAB1, NDUFB5, NDUFS7, NECTIN3, NELFE, NFIB, NKAP, NKTR, NMRK2, NOC2L, NPEPL1, NPM1, NPR3, NR2F2, NRBP2, NSD2, NUP42, ORC6, OSCP1, OTUD7A, OXNAD1, OXR1, PABPC1, PANX3, PARD3B, PATZ1, PBX1A, PCNA, PCYT2, PDHA1, PDIA3, PDZD7, PEAK1, PEF1, PELI1, PEX10, PFKM, PFN2, PGAM1, PGAM5, PHB2, PHF3, PHIP, PIGM, PIN4, PLCD3, PLCG1, PLEKHA6, PLPPR1, PLVAP, PMPCA, PPFIBP1, PPM1G, PPP2CA, PRR5, PSIP1, PSMA7, PSMB7, PSMD13, PTDSS1, PTEN, RAB1A, RAB22A, RAB23, RAB2A, RAB3GAP1, RAB44, RAB6A, RAB8A, RABL6, RAMP3, RANGAP1, RB1CC1, RBM25, RBM5, RBPJ, RBSN, RDH12, REEP3, RFXANK, RIF1, RIMS1, RNASE4, RNASEH1, RNF121, RNF123, RNPC3, RNPEP, RORA, RPF2, RPH3A, RPL18A, RPL30, RPL36, RPL7L1, RPL8, RPP14, RPP40, RPS16, RPS27A, RPS28, RPS4, RPS6, RPS8, RRP1B, RRP36, RSPO1, RWDD1, RWDD4, S100A10, S100B, SAFB2, SCAMP1, SCAPER, SCFD1, SECISBP2, SECISBP2L, SELENOT, SENP2, SEPTIN11, SEPTIN8, SERBP1, SGK2, SGSH, SH2D3C, SIL1, SIRT5, SLC2A8, SLC35E1, SLC41A3, SLC4A7, SLC5A12 (PMID 29191790)
- SLC7A6OS, SLTM, SMARCAL1, SMPD2, SMYD2, SMYD3, SNAI2, SNAPC5, SNRNP40, SNRPB, SON, SPEF2, SPSB1, SPSB3, SRD5A3, SREK1IP1, SRP9, SRPK1, SRRD, SSRP1, SST7, ST6GAL1, STAR, STMN2, STON2, STRN, STXBP6, SULF2, SULT1E1, SUPT20H, SUPT4H1, SURF6, SUZ12, SYNE2, SYNJ1, SYNPO2, TAB3, TAF8, TAFA3, TAGLN2, TAGLN3, TALDO1, TAX1BP1, TBC1D22B, TBC1D31, TBL2, TCEA1, TCEB3, TDG, TET1, TGFB3, TH1L, THAP4, THAP9, THOC3, THSD7A, TIA1, TIMP2, TIRAP, TJP2, TLN1, TMED7, TMEM135, TMEM136, TMEM216, TMTC1, TMUB1, TNNT3, TNRC6B, TOM1L1, TOMM40L, TOP2A, TPCN3, TPR, TPT1, TRABD2B, TRAPPC11, TRAPPC3, TRIAP1, TRIM23, TRIM63, TRMT6, TUBB, UBAC2, UBXN10, UGGT1, UHRF2, USP10, USP8, UTP14A, UTP6, VAC14, VLDLR, VPS24, VPS53, WARS, WBP2, WDR3, WDR89, WIPF1, XPO7, YAF2, ZBTB26, ZC3H13, ZCCHC11, ZDBF2, ZDHHC20, ZFAND6, ZMAT5, ZMYND8, ZNF277, ZNF385D, ZNF652, ZNRF1, ZPR1, ZUFSP (PMID 29191790)

Sesame Oil results in decreased expression of mRNA:
- ACVR1, AKAP1, AKAP7, ALDOB, ALDOC, ANKRD10, ANO5, AP3M2, APOB, ARHGDIG, ARL1, ARNT, ATP5PB, ATP8, AVBD10, AVBD9, AVDL, B3GNT2, BCAR1, BCAS1, BMP4, BRD4, C1QTNF2, C2CD5, CACTIN, CALD1, CAP1, CBLL1, CD69, CDC42, CDCA3, CDCA8, CDH1, CDH17, CDK1, CDK2, CDK5RAP1, CENPO, CHCHD2, CHCHD3, CHGA, CKAP4, CLDN11, CNN3, COL6A1, COL9A2, COX3, COX8A, CPNE7, CRIP2, CSNK2A1, CSRP1, CTSA, DAPK3, DDX25, DEFB4A, DMRT1, DNAJB6, DPYSL2, EEF1A, EFTUD2, EIF1B, ELN, EMB, EMX2, ENPP6, EPB41L1, EPCAM, ERP29, EXOC3, FABP6, FAM43A, FASTK, FBN2, FBP1, FKBP8, FN1, FOXL2, FRAS1, FXYD6, GAL, GLO1, GMPPB, GPI, GPR149, H3F3B, HAUS2, HIC1, HIF1A, HMG20B, HNRNPM, HOXA4, HSDL2, HSPA4, HSPB8, HTRA3, ID3, IDH2, IGFBP7, KIRREL1, KLC4, KLF5, LAMB2, LDB2, LGALS2, LGALS3, LHFPL5, LMF2, LRP2, MAPKAPK2, MARCKSL1, MCL1, MGP, MGRN1, MIR147, MIR3526, MMP15, MPHOSPH6, MPP1, MPRIP, MRPL2, MRPS17, MRPS2, MRPS34, MT4, MTA1, MYH11, MYLIP, MYLK, NADK, NDRG1, NDUFB6, NDUFB9, NDUFC2, NDUFS2, NEO1, NFU1, NID2, NRN1, OGN, PALLD, PAPSS2, PARVB, PCK1, PDE6D, PDK4, PDXP, PDZK1IP1, PHLDB2, PLA2G2E (PMID 29191790)
- PLAT, PLPP3, PNMT, POLR2C, PRCP, PREB, PRKCI, PSMD11, PTGDS, PTTG1IP, PYGL, RAB35, RAB5C, RAB9A, RANBP2, RCN1, RGS4, RHOB, RHOC, RNF166, RPA2, RPL15, RPL23, RPLP0, RPS15A, RPS26, RSRC2, RUSC1, S100A11, SAT1, SCAP, SCNM1, SCRN1, SDHC, SEC61B, SESN1, SF3A2, SIK1, SLC25A10, SLC25A28, SLC30A4, SLC34A1, SLC6A8, SMDT1, SMNDC1, SNX12, SOX9, SPAG5, SPRED2, SPTSSA, SREBF1, SRF, SST, STEEP1, STOM, STRIP1, STT3A, STX16, STX2, TAF15, TAGLN, TARS2, TGFBI, TH, TLE4, TMEM100, TMEM79, TPI1, TRIM24, TRIM27, TRIM3, TSC22D3, TSPAN1, TSPAN7, TSPAN8, TUBA3E, TUBB2B, UBB, UGDH, UQCRH, USP5, UXS1, VAMP3, VDHAP, VPS4B, WDR82, WLS, XRN2, YWHAH, ZBTB16, ZFAND5, ZNF367, ZRANB2, ZYX (PMID 29191790)
